ic_1306: Nucleotide Salvage Pathway
Organism: Escherichia coli CFT073
140 reactions and 77 genes.

1. 2',3'-cyclic-nucleotide phosphodiesterase (UMP) (periplasm), EC 3.1.4.16
   2',3'-Cyclic UMP + H2O → 3 UMP + H+  (periplasm)
   Genes: cpdB

2. 3'-nucleotidase (UMP) (periplasm), EC 3.1.3.6
   3 UMP + H2O → Phosphate + Uridine  (periplasm)
   Genes: cpdB

3. 2',3'-cyclic-nucleotide phosphodiesterase (CMP) (periplasm), EC 3.1.4.16
   2',3'-Cyclic CMP + H2O → 3 CMP + H+  (periplasm)
   Genes: cpdB

4. 3'-nucleotidase (CMP) (periplasm), EC 3.1.3.6
   3 CMP + H2O → Cytidine + Phosphate  (periplasm)
   Genes: cpdB

5. 2',3'-cyclic-nucleotide phosphodiesterase (AMP) (periplasm), EC 3.1.4.16
   2',3'-Cyclic AMP + H2O → 3 AMP + H+  (periplasm)
   Genes: cpdB

6. 3'-nucleotidase (AMP) (periplasm), EC 3.1.3.6
   3 AMP + H2O → Adenosine + Phosphate  (periplasm)
   Genes: cpdB

7. 2',3'-cyclic-nucleotide phosphodiesterase (GMP) (periplasm), EC 3.1.4.16
   2',3'-Cyclic GMP + H2O → Guanosine 3 phosphate + H+  (periplasm)
   Genes: cpdB

8. 3'-nucleotidase (GMP) (periplasm), EC 3.1.3.6
   Guanosine 3 phosphate + H2O → Guanosine + Phosphate  (periplasm)
   Genes: cpdB

9. Adenylate kinase, EC 2.7.4.3
   AMP + ATP ⇌ 2 ADP  (cytosol)
   Genes: C_RS02730

10. Adentylate kinase (GTP), EC 2.7.4.10, 2.7.4.4
   AMP + GTP ⇌ ADP + GDP  (cytosol)
   Genes: C_RS02730

11. Adenylate cyclase, EC 4.6.1.1
   ATP → CAMP + Diphosphate  (cytosol)
   Genes: C_RS22320

12. 3',5'-cyclic-nucleotide phosphodiesterase, EC 3.1.4.53, 3.1.4.17
   CAMP + H2O → AMP + H+  (cytosol)
   Genes: c1918

13. ADPribose diphosphatase, EC 3.6.1.13
   ADPribose + H2O → AMP + 2 H+ + Alpha-D-Ribose 5-phosphate  (cytosol)
   Genes: C_RS19740 or C_RS17960

14. AMP nucleosidase, EC 3.2.2.4
   AMP + H2O → Adenine + Alpha-D-Ribose 5-phosphate  (cytosol)
   Genes: C_RS11575

15. Adenine deaminase, EC 3.5.4.2
   Adenine + H2O + H+ → Hypoxanthine + Ammonium  (cytosol)
   Genes: C_RS21630

16. Hypoxanthine phosphoribosyltransferase (Hypoxanthine), EC 2.4.2.8
   Hypoxanthine + 5-Phospho-alpha-D-ribose 1-diphosphate → IMP + Diphosphate  (cytosol)
   Genes: C_RS01765 or C_RS00725

17. 5'-nucleotidase (IMP), EC 3.1.3.5, 3.1.3.99
   H2O + IMP → Inosine + Phosphate  (cytosol)
   Genes: C_RS15725

18. Inosine hydrolase, EC 3.2.2.8, 3.2.2.2, 3.2.2.1
   H2O + Inosine → Hypoxanthine + D-Ribose  (cytosol)
   Genes: rihC

19. Hypoxanthine dehydrogenase, EC 1.17.1.4
   H2O + Hypoxanthine + NAD+ → H+ + NADH + Xanthine  (cytosol)
   Genes: C_RS16355 and C_RS16360 and C_RS16365

20. Xanthine phosphoribosyltransferase, EC 2.4.2.8, 2.4.2.22
   5-Phospho-alpha-D-ribose 1-diphosphate + Xanthine → Diphosphate + Xanthosine 5'-phosphate  (cytosol)
   Genes: C_RS01765

21. 5'-nucleotidase (XMP), EC 3.1.3.5
   H2O + Xanthosine 5'-phosphate → Phosphate + Xanthosine  (cytosol)
   Genes: C_RS15725

22. Xanthosine hydrolase, EC 3.2.2.1
   H2O + Xanthosine → D-Ribose + Xanthine  (cytosol)
   Genes: rihC

23. Purine-nucleoside phosphorylase (Xanthosine), EC 2.4.2.1, 2.4.2.-
   Phosphate + Xanthosine ⇌ Alpha-D-Ribose 1-phosphate + Xanthine  (cytosol)
   Genes: C_RS13970

24. Purine-nucleoside phosphorylase (Adenosine), EC 2.4.2.1
   Adenosine + Phosphate ⇌ Adenine + Alpha-D-Ribose 1-phosphate  (cytosol)
   Genes: C_RS25835

25. Adenine phosphoribosyltransferase, EC 2.4.2.8, 2.4.2.7
   Adenine + 5-Phospho-alpha-D-ribose 1-diphosphate → AMP + Diphosphate  (cytosol)
   Genes: C_RS02705

26. Purine-nucleoside phosphorylase (Deoxyadenosine), EC 2.4.2.1
   Deoxyadenosine + Phosphate ⇌ 2-Deoxy-D-ribose 1-phosphate + Adenine  (cytosol)
   Genes: C_RS25835

27. Deoxyuridine phosphorylase, EC 2.4.2.3, 2.4.2.1, 2.4.2.4, 2.4.2.2
   Deoxyuridine + Phosphate ⇌ 2-Deoxy-D-ribose 1-phosphate + Uracil  (cytosol)
   Genes: C_RS25825 or C_RS25835

28. Thymidine phosphorylase, EC 2.4.2.4, 2.4.2.2
   Phosphate + Thymidine ⇌ 2-Deoxy-D-ribose 1-phosphate + Thymine  (cytosol)
   Genes: C_RS25825

29. Purine-nucleoside phosphorylase (Deoxyguanosine), EC 2.4.2.1, 2.4.2.4
   Deoxyguanosine + Phosphate ⇌ 2-Deoxy-D-ribose 1-phosphate + Guanine  (cytosol)
   Genes: C_RS13970 or C_RS25835

30. Purine-nucleoside phosphorylase (Deoxyinosine), EC 2.4.2.1, 2.4.2.4
   Deoxyinosine + Phosphate ⇌ 2-Deoxy-D-ribose 1-phosphate + Hypoxanthine  (cytosol)
   Genes: C_RS13970 or C_RS25835

31. Purine-nucleoside phosphorylase (Inosine), EC 2.4.2.15, 2.4.2.1
   Inosine + Phosphate ⇌ Hypoxanthine + Alpha-D-Ribose 1-phosphate  (cytosol)
   Genes: C_RS13970 or C_RS25835

32. Pyrimidine-nucleoside phosphorylase (uracil), EC 2.4.2.3, 2.4.2.2
   Phosphate + Uridine ⇌ Alpha-D-Ribose 1-phosphate + Uracil  (cytosol)
   Genes: C_RS22545

33. Purine-nucleoside phosphorylase (Guanosine), EC 2.4.2.15, 2.4.2.1
   Guanosine + Phosphate ⇌ Guanine + Alpha-D-Ribose 1-phosphate  (cytosol)
   Genes: C_RS13970 or C_RS25835

34. Guanine deaminase, EC 3.5.4.3
   Guanine + H2O + H+ → Ammonium + Xanthine  (cytosol)
   Genes: C_RS16440

35. Xanthine dehydrogenase, EC 1.17.1.4
   H2O + NAD+ + Xanthine → H+ + NADH + Urate  (cytosol)
   Genes: C_RS16355 and C_RS16360 and C_RS16365

36. Guanine phosphoribosyltransferase, EC 2.4.2.8, 2.4.2.7, 2.4.2.22
   Guanine + 5-Phospho-alpha-D-ribose 1-diphosphate → GMP + Diphosphate  (cytosol)
   Genes: C_RS01765 or C_RS00725

37. Guanylate kinase (GMP:ATP), EC 2.7.4.8
   ATP + GMP ⇌ ADP + GDP  (cytosol)
   Genes: C_RS21110

38. 5'-nucleotidase (GMP), EC 3.1.3.5
   GMP + H2O → Guanosine + Phosphate  (cytosol)
   Genes: C_RS15725

39. Guanosine kinase, EC 2.7.1.73
   ATP + Guanosine → ADP + GMP + H+  (cytosol)
   Genes: C_RS02745

40. Dihydrouracil dehydrogenase (NAD), EC 1.3.1.1
   5,6-dihydrouracil + NAD+ ⇌ H+ + NADH + Uracil  (cytosol)
   Genes: C_RS12705 and C_RS12700

41. Pyrimidine oxygenase
   H+ + NADH + O2 + Uracil → NAD+ + Ureidoacrylate peracid  (cytosol)
   Genes: C_RS05405 and C_RS05380

42. Peroxyureidoacrylate hydrolase, EC 3.5.1.110
   H2O + Ureidoacrylate peracid → Carbamate + H+ + Peroxyaminoacrylate  (cytosol)
   Genes: C_RS05400

43. Carbamate deaminase, EC 4.2.1.104, 3.5.1.110
   Carbamate + 2 H+ → CO2 + Ammonium  (cytosol)
   Genes: none (spontaneous)

44. Peroxyaminoacrylate reductase
   NADH + Peroxyaminoacrylate → 3-Aminoacrylate + H2O + NAD+  (cytosol)
   Genes: C_RS05395

45. 3-aminoacrylate hydrolase, EC 3.5.1.-
   3-Aminoacrylate + H2O + H+ → Malonate semialdehyde + Ammonium  (cytosol)
   Genes: C_RS05390

46. Malonic semialdehyde reductase, EC 1.1.1.298, 1.1.1.-
   H+ + Malonate semialdehyde + NADPH → 3-Hydroxypropanoate + NADP+  (cytosol)
   Genes: C_RS05385 or C_RS09260

47. Uracil phosphoribosyltransferase, EC 2.4.2.9
   5-Phospho-alpha-D-ribose 1-diphosphate + Uracil → Diphosphate + UMP  (cytosol)
   Genes: C_RS14325

48. 5'-nucleotidase (UMP), EC 3.1.3.5
   H2O + UMP → Phosphate + Uridine  (cytosol)
   Genes: C_RS15725 or C_RS25775

49. Uridine kinase (GTP:Uridine), EC 2.7.1.48
   GTP + Uridine → GDP + H+ + UMP  (cytosol)
   Genes: C_RS12300

50. UMP kinase, EC 2.7.4.4, 2.7.4.22, 2.7.4.14
   ATP + UMP ⇌ ADP + UDP  (cytosol)
   Genes: C_RS04945 or C_RS00955

51. Insosine kinase, EC 2.7.1.73
   ATP + Inosine → ADP + H+ + IMP  (cytosol)
   Genes: C_RS02745

52. Ap5A hydrolase, EC 3.6.1.61
   P1,P5-Bis(5'-adenosyl) pentaphosphate + H2O → ADP + ATP + 2 H+  (cytosol)
   Genes: C_RS00285

53. Ap4A synthetase, EC 2.7.7
   2 ATP + H+ → P1,P4-Bis(5'-adenosyl) tetraphosphate + Diphosphate  (cytosol)
   Genes: C_RS16485

54. Ap4A hydrolase, EC 3.6.1.41
   P1,P4-Bis(5'-adenosyl) tetraphosphate + H2O → 2 ADP + 2 H+  (cytosol)
   Genes: C_RS00285

55. ATP amine hydrolysis (spontaneous), EC 3.5.4.17, 3.5.4.18
   ATP + H2O + H+ → ITP + Ammonium  (cytosol)
   Genes: none (spontaneous)

56. Adentylate kinase (ITP)
   AMP + ITP ⇌ ADP + IDP  (cytosol)
   Genes: C_RS02730

57. Nucleoside triphosphate pyrophosphorylase (itp), EC 3.6.1.8, 3.6.1.-, 3.6.1.9
   H2O + ITP → H+ + IMP + Diphosphate  (cytosol)
   Genes: C_RS16810

58. Nucleoside-triphosphatase (ITP), EC 3.6.1.5
   H2O + ITP → H+ + IDP + Phosphate  (cytosol)
   Genes: C_RS24785 or C_RS25900

59. CMP nucleosidase, EC 3.2.2.10
   CMP + H2O → Cytosine + Alpha-D-Ribose 5-phosphate  (cytosol)

60. Cytosine deaminase, EC 3.5.4.1
   Cytosine + H2O + H+ → Ammonium + Uracil  (cytosol)
   Genes: C_RS02125

61. Cytidylate kinase (CMP), EC 2.7.4.25, 2.7.4.14
   ATP + CMP ⇌ ADP + CDP  (cytosol)
   Genes: C_RS04945

62. Nucleoside-diphosphate kinase (ATP:CDP), EC 2.7.4.6
   ATP + CDP ⇌ ADP + CTP  (cytosol)
   Genes: C_RS14445 or C_RS02730

63. Nucleoside triphosphate pyrophosphorylase (ctp), EC 3.6.1.8, 3.6.1.9, 3.6.1.65
   CTP + H2O → CMP + H+ + Diphosphate  (cytosol)
   Genes: C_RS10210 or C_RS15890

64. Nucleoside-triphosphatase (CTP), EC 3.6.1.5, 3.6.1.15
   CTP + H2O → CDP + H+ + Phosphate  (cytosol)
   Genes: C_RS24785

65. Ribonucleoside-diphosphate reductase (CDP), EC 1.17.4.1
   CDP + Reduced thioredoxin → DCDP + H2O + Oxidized thioredoxin  (cytosol)
   Genes: ((C_RS13175 and C_RS13180) and C_RS22185) or ((C_RS13175 and C_RS13180) and C_RS14755)

66. Cytidylate kinase (dCMP), EC 2.7.4.13, 2.7.4.14, 2.7.4.25
   ATP + DCMP ⇌ ADP + DCDP  (cytosol)
   Genes: C_RS04945

67. Nucleoside-diphosphate kinase (ATP:dCDP), EC 2.7.4.6
   ATP + DCDP ⇌ ADP + DCTP  (cytosol)
   Genes: C_RS02730 or C_RS14445

68. DCTP deaminase, EC 3.5.4.13
   DCTP + H2O + H+ → DUTP + Ammonium  (cytosol)
   Genes: C_RS12295

69. DUTP diphosphatase, EC 3.6.1.-, 3.6.1.23, 3.6.1.9
   DUTP + H2O → DUMP + H+ + Diphosphate  (cytosol)
   Genes: C_RS21070 or C_RS13255

70. 5'-nucleotidase (dUMP), EC 3.1.3.5, 3.1.3.89
   DUMP + H2O → Deoxyuridine + Phosphate  (cytosol)
   Genes: C_RS13440 or C_RS15725 or C_RS25775

71. Deoxyuridine kinase (ATP:Deoxyuridine), EC 2.7.1.145, 2.7.1.21
   ATP + Deoxyuridine → ADP + DUMP + H+  (cytosol)
   Genes: C_RS07965

72. Thymidylate synthase, EC 2.1.1.45
   DUMP + 5,10-Methylenetetrahydrofolate → 7,8-Dihydrofolate + DTMP  (cytosol)
   Genes: C_RS16235

73. DTMP kinase, EC 2.7.4.13, 2.7.4.12, 2.7.4.9
   ATP + DTMP ⇌ ADP + DTDP  (cytosol)
   Genes: C_RS06420

74. Nucleoside-diphosphate kinase (ATP:dTDP), EC 2.7.4.6
   ATP + DTDP ⇌ ADP + DTTP  (cytosol)
   Genes: C_RS02730 or C_RS14445

75. Nucleoside triphosphate pyrophosphorylase (dttp), EC 3.6.1.19, 3.6.1.9
   DTTP + H2O → DTMP + H+ + Diphosphate  (cytosol)
   Genes: C_RS15890 or C_RS13255

76. 5'-nucleotidase (dTMP), EC 3.1.3.35, 3.1.3.89, 3.1.3.5
   DTMP + H2O → Phosphate + Thymidine  (cytosol)
   Genes: C_RS13440 or C_RS15725 or C_RS25775

77. Thymidine kinase (ATP:thymidine), EC 2.7.1.145, 2.7.1.21
   ATP + Thymidine → ADP + DTMP + H+  (cytosol)
   Genes: C_RS07965

78. Uridylate kinase (dUMP), EC 2.7.4.13, 2.7.4.4, 2.7.4.9
   ATP + DUMP ⇌ ADP + DUDP  (cytosol)
   Genes: C_RS00955

79. Nucleoside-diphosphate kinase (ATP:dUDP), EC 2.7.4.6
   ATP + DUDP ⇌ ADP + DUTP  (cytosol)
   Genes: C_RS14445 or C_RS02730

80. Nucleoside triphosphate pyrophosphorylase (dctp), EC 3.6.1.9, 3.6.1.12, 3.6.1.65
   DCTP + H2O → DCMP + H+ + Diphosphate  (cytosol)
   Genes: C_RS15890 or C_RS13255 or C_RS10210

81. 5'-nucleotidase (dCMP), EC 3.1.3.5, 3.1.3.89
   DCMP + H2O → Deoxycytidine + Phosphate  (cytosol)
   Genes: C_RS15725 or C_RS13440

82. Deoxycytidine deaminase, EC 3.5.4.5
   Deoxycytidine + H2O + H+ → Deoxyuridine + Ammonium  (cytosol)
   Genes: C_RS12685

83. Ribonucleoside-diphosphate reductase (CDP) (glutaredoxin)
   CDP + Glutaredoxin (reduced) → DCDP + Glutaredoxin (oxidized) + H2O  (cytosol)
   Genes: (C_RS04640 and (C_RS15340 and C_RS15345)) or (C_RS20935 and (C_RS15340 and C_RS15345)) or (C_RS09670 and (C_RS15340 and C_RS15345)) or (C_RS06250 and (C_RS15340 and C_RS15345))

84. Ribonucleoside-triphosphate reductase (CTP) (flavodoxin)
   CTP + 2 Flavodoxin reduced + 2 H+ → DCTP + 2 Flavodoxin semi oxidized + H2O  (cytosol)
   Genes: (C_RS03625 and C_RS23045 and C_RS25195 and C_RS25190) or (C_RS16510 and C_RS23045 and C_RS25195 and C_RS25190) or (C_RS03625 and C_RS25195) or (C_RS16510 and C_RS25195)

85. Gp4G hydrolase
   P1,P4-Bis(5'-guanosyl) tetraphosphate + H2O → 2 GDP + 2 H+  (cytosol)
   Genes: C_RS00285

86. GTP amine hydrolysis (spontaneous)
   GTP + H2O + H+ → Ammonium + XTP  (cytosol)
   Genes: none (spontaneous)

87. Nucleoside triphosphate pyrophosphorylase (xtp), EC 3.6.1.66, 3.6.1.-
   H2O + XTP → H+ + Diphosphate + Xanthosine 5'-phosphate  (cytosol)
   Genes: C_RS16810

88. Nucleoside-triphosphatase (XTP), EC 3.6.1
   H2O + XTP → H+ + Phosphate + XDP  (cytosol)
   Genes: C_RS25900

89. Guanylate cyclase, EC 4.6.1.2, 4.6.1.1
   GTP → 3',5'-Cyclic GMP + Diphosphate  (cytosol)

90. 3',5'-cyclic-nucleotide phosphodiesterase, EC 3.1.4.35, 3.1.4.17
   3',5'-Cyclic GMP + H2O → GMP + H+  (cytosol)
   Genes: c1918

91. Nicotinate-nucleotide adenylyltransferase, EC 2.7.7.18, 2.7.7.1
   ATP + H+ + Nicotinate D-ribonucleotide ⇌ Deamino-NAD+ + Diphosphate  (cytosol)
   Genes: C_RS03395

92. Nucleoside-triphosphatase (GTP), EC 3.6.1.5, 3.6.5.5, 3.6.1.15, 3.6.5.3, 3.6.5.1, 3.6.5.2, 3.6.5.6, 3.6.5.4
   GTP + H2O → GDP + H+ + Phosphate  (cytosol)
   Genes: C_RS24785

93. Nucleoside-diphosphate kinase (ATP:GDP), EC 2.7.4.6
   ATP + GDP ⇌ ADP + GTP  (cytosol)
   Genes: C_RS02730 or C_RS14445

94. 5'-nucleotidase (dIMP) (periplasm)
   DIMP C10H12N4O7P + H2O → Deoxyinosine + Phosphate  (periplasm)
   Genes: ushA [C_RS02760] or C_RS23880

95. Nucleoside-diphosphate kinase (ATP:UDP), EC 2.7.4.6
   ATP + UDP ⇌ ADP + UTP  (cytosol)
   Genes: C_RS02730 or C_RS14445

96. Nucleoside triphosphate pyrophosphorylase (utp), EC 3.6.1.8, 3.6.1.9
   H2O + UTP → H+ + Diphosphate + UMP  (cytosol)
   Genes: C_RS15890

97. Ribonucleoside-triphosphate reductase (UTP) (flavodoxin)
   2 Flavodoxin reduced + 2 H+ + UTP → DUTP + 2 Flavodoxin semi oxidized + H2O  (cytosol)
   Genes: (C_RS03625 and C_RS23045 and C_RS25195 and C_RS25190) or (C_RS16510 and C_RS23045 and C_RS25195 and C_RS25190) or (C_RS03625 and C_RS25195) or (C_RS16510 and C_RS25195)

98. 5'-nucleotidase (CMP), EC 3.1.3.5, 3.1.3.91
   CMP + H2O → Cytidine + Phosphate  (cytosol)
   Genes: C_RS15725

99. Cytidine deaminase, EC 3.5.4.5
   Cytidine + H2O + H+ → Ammonium + Uridine  (cytosol)
   Genes: C_RS12685

100. Cytidine kinase (GTP), EC 2.7.1.48, 2.7.1.213
   Cytidine + GTP → CMP + GDP + H+  (cytosol)
   Genes: C_RS12300

101. 5'-nucleotidase (dUMP), EC 3.1.3.5, 3.1.3.89
   DUMP + H2O → Deoxyuridine + Phosphate  (periplasm)
   Genes: ushA [C_RS02760] or C_RS23880

102. 5'-nucleotidase (AMP), EC 3.1.3.5
   AMP + H2O → Adenosine + Phosphate  (cytosol)
   Genes: C_RS15725

103. Adenosine deaminase, EC 3.5.4.4
   Adenosine + H2O + H+ → Inosine + Ammonium  (cytosol)
   Genes: C_RS09505

104. Adenosine kinase, EC 2.7.1.74, 2.7.1.20
   Adenosine + ATP → ADP + AMP + H+  (cytosol)
   Genes: C_RS02730

105. 5'-nucleotidase (UMP), EC 3.1.3.5
   H2O + UMP → Phosphate + Uridine  (periplasm)
   Genes: ushA [C_RS02760] or C_RS23880

106. Nucleoside-triphosphatase (GTP) (periplasm), EC 3.6.1.5, 3.6.5.5, 3.6.1.15, 3.6.5.3, 3.6.5.1, 3.6.5.2, 3.6.5.6, 3.6.5.4
   GTP + H2O → GDP + H+ + Phosphate  (periplasm)
   Genes: C_RS05280

107. Nucleoside triphosphate pyrophosphorylase (atp), EC 3.6.1.8, 3.6.1.9
   ATP + H2O → AMP + H+ + Diphosphate  (cytosol)
   Genes: C_RS15890

108. Nucleoside triphosphate pyrophosphorylase (gtp), EC 3.6.1.8, 3.6.1.-, 3.6.1.9
   GTP + H2O → GMP + H+ + Diphosphate  (cytosol)
   Genes: C_RS00545 or C_RS15890

109. Nucleoside triphosphate tripolyhydrolase
   GTP + H2O → Guanosine + Inorganic triphosphate  (cytosol)
   Genes: C_RS00905

110. Ribonucleoside-triphosphate reductase (ATP) (flavodoxin)
   ATP + 2 Flavodoxin reduced + 2 H+ → DATP + 2 Flavodoxin semi oxidized + H2O  (cytosol)
   Genes: (C_RS03625 and C_RS23045 and C_RS25195 and C_RS25190) or (C_RS16510 and C_RS23045 and C_RS25195 and C_RS25190) or (C_RS03625 and C_RS25195) or (C_RS16510 and C_RS25195)

111. DATP amine hydrolysis (spontaneous)
   DATP + H2O + H+ → DITP(4-) + Ammonium  (cytosol)
   Genes: none (spontaneous)

112. Nucleoside triphosphate pyrophosphorylase (ditp), EC 3.6.1.66, 3.6.1.-
   DITP(4-) + H2O → DIMP C10H12N4O7P + H+ + Diphosphate  (cytosol)
   Genes: C_RS16810

113. 5'-nucleotidase (dIMP)
   DIMP C10H12N4O7P + H2O → Deoxyinosine + Phosphate  (cytosol)
   Genes: C_RS13440 or C_RS15725

114. Nucleoside-triphosphatase (dITP)
   DITP(4-) + H2O → DIDP; 2'-deoxyinosine-5'-diphosphate(3-) + H+ + Phosphate  (cytosol)
   Genes: C_RS25900

115. Nucleoside triphosphate pyrophosphorylase (datp), EC 3.6.1.19, 3.6.1.9
   DATP + H2O → DAMP + H+ + Diphosphate  (cytosol)
   Genes: C_RS15890 or C_RS10795

116. Deoxyadenylate kinase, EC 2.7.4.11, 2.7.4.13, 2.7.4.3
   ATP + DAMP ⇌ ADP + DADP  (cytosol)
   Genes: C_RS02730

117. Nucleoside-diphosphate kinase (ATP:dADP), EC 2.7.4.6
   ATP + DADP ⇌ ADP + DATP  (cytosol)
   Genes: C_RS02730 or C_RS14445

118. 5'-nucleotidase (dAMP), EC 3.1.3.5, 3.1.3.89
   DAMP + H2O → Deoxyadenosine + Phosphate  (cytosol)
   Genes: C_RS13440 or C_RS15725

119. Deoxyadenosine deaminase, EC 3.5.4.4
   Deoxyadenosine + H2O + H+ → Deoxyinosine + Ammonium  (cytosol)
   Genes: C_RS09505

120. Ribonucleoside-triphosphate reductase (GTP) (flavodoxin)
   2 Flavodoxin reduced + GTP + 2 H+ → DGTP + 2 Flavodoxin semi oxidized + H2O  (cytosol)
   Genes: (C_RS03625 and C_RS23045 and C_RS25195 and C_RS25190) or (C_RS16510 and C_RS23045 and C_RS25195 and C_RS25190) or (C_RS03625 and C_RS25195) or (C_RS16510 and C_RS25195)

121. Nucleoside-diphosphate kinase (ATP:dGDP), EC 2.7.4.6
   ATP + DGDP ⇌ ADP + DGTP  (cytosol)
   Genes: C_RS02730 or C_RS14445

122. Nucleoside triphosphate pyrophosphorylase (dgtp), EC 3.6.1.-, 3.6.1.19, 3.6.1.9
   DGTP + H2O → DGMP + H+ + Diphosphate  (cytosol)
   Genes: C_RS00545 or C_RS15890

123. Deoxyguanylate kinase (dGMP:ATP), EC 2.7.4.13, 2.7.4.12, 2.7.4.8
   ATP + DGMP ⇌ ADP + DGDP  (cytosol)
   Genes: C_RS21110

124. 5'-nucleotidase (dGMP), EC 3.1.3.5, 3.1.3.89
   DGMP + H2O → Deoxyguanosine + Phosphate  (cytosol)
   Genes: C_RS13440 or C_RS15725

125. Nucleoside triphosphate tripolyhydrolase, EC 3.1.5.1
   DGTP + H2O → Deoxyguanosine + Inorganic triphosphate  (cytosol)
   Genes: C_RS00905

126. Ribonucleoside-diphosphate reductase (UDP), EC 1.17.4.1
   Reduced thioredoxin + UDP → DUDP + H2O + Oxidized thioredoxin  (cytosol)
   Genes: ((C_RS13175 and C_RS13180) and C_RS22185) or ((C_RS13175 and C_RS13180) and C_RS14755)

127. Ribonucleoside-diphosphate reductase (ADP) (glutaredoxin)
   ADP + Glutaredoxin (reduced) → DADP + Glutaredoxin (oxidized) + H2O  (cytosol)
   Genes: (C_RS06250 and (C_RS15340 and C_RS15345)) or (C_RS20935 and (C_RS15340 and C_RS15345)) or (C_RS09670 and (C_RS15340 and C_RS15345)) or (C_RS04640 and (C_RS15340 and C_RS15345))

128. Ribonucleoside-diphosphate reductase (GDP), EC 1.17.4.1
   GDP + Reduced thioredoxin → DGDP + H2O + Oxidized thioredoxin  (cytosol)
   Genes: ((C_RS13175 and C_RS13180) and C_RS22185) or ((C_RS13175 and C_RS13180) and C_RS14755)

129. Ribonucleoside-diphosphate reductase (ADP), EC 1.17.4.1
   ADP + Reduced thioredoxin → DADP + H2O + Oxidized thioredoxin  (cytosol)
   Genes: ((C_RS13175 and C_RS13180) and C_RS14755) or ((C_RS13175 and C_RS13180) and C_RS22185)

130. 5'-nucleotidase (dTMP), EC 3.1.3.35, 3.1.3.89, 3.1.3.5
   DTMP + H2O → Phosphate + Thymidine  (periplasm)
   Genes: ushA [C_RS02760] or C_RS23880

131. 5'-nucleotidase (dAMP), EC 3.1.3.5, 3.1.3.89
   DAMP + H2O → Deoxyadenosine + Phosphate  (periplasm)
   Genes: ushA [C_RS02760] or C_RS23880

132. 5'-nucleotidase (AMP), EC 3.1.3.5
   AMP + H2O → Adenosine + Phosphate  (periplasm)
   Genes: ushA [C_RS02760] or C_RS23880

133. 5'-nucleotidase (dGMP), EC 3.1.3.5, 3.1.3.89
   DGMP + H2O → Deoxyguanosine + Phosphate  (periplasm)
   Genes: ushA [C_RS02760] or C_RS23880

134. 5'-nucleotidase (GMP), EC 3.1.3.5
   GMP + H2O → Guanosine + Phosphate  (periplasm)
   Genes: ushA [C_RS02760] or C_RS23880

135. 5'-nucleotidase (XMP), EC 3.1.3.5
   H2O + Xanthosine 5'-phosphate → Phosphate + Xanthosine  (periplasm)
   Genes: ushA [C_RS02760] or C_RS23880

136. 5'-nucleotidase (IMP), EC 3.1.3.5, 3.1.3.99
   H2O + IMP → Inosine + Phosphate  (periplasm)
   Genes: ushA [C_RS02760] or C_RS23880

137. Ribonucleoside-diphosphate reductase (GDP) (glutaredoxin)
   GDP + Glutaredoxin (reduced) → DGDP + Glutaredoxin (oxidized) + H2O  (cytosol)
   Genes: (C_RS04640 and (C_RS15340 and C_RS15345)) or (C_RS20935 and (C_RS15340 and C_RS15345)) or (C_RS06250 and (C_RS15340 and C_RS15345)) or (C_RS09670 and (C_RS15340 and C_RS15345))

138. Ribonucleoside-diphosphate reductase (UDP) (glutaredoxin)
   Glutaredoxin (reduced) + UDP → DUDP + Glutaredoxin (oxidized) + H2O  (cytosol)
   Genes: (C_RS04640 and (C_RS15340 and C_RS15345)) or (C_RS06250 and (C_RS15340 and C_RS15345)) or (C_RS20935 and (C_RS15340 and C_RS15345)) or (C_RS09670 and (C_RS15340 and C_RS15345))

139. 5'-nucleotidase (dCMP), EC 3.1.3.5, 3.1.3.89
   DCMP + H2O → Deoxycytidine + Phosphate  (periplasm)
   Genes: ushA [C_RS02760] or C_RS23880

140. 5'-nucleotidase (CMP), EC 3.1.3.5, 3.1.3.91
   CMP + H2O → Cytidine + Phosphate  (periplasm)
   Genes: ushA [C_RS02760] or C_RS23880

Genes: cpdB, C_RS05390, C_RS09505, C_RS21630, C_RS02730, C_RS22320, C_RS02705, C_RS19740, C_RS17960, C_RS11575, C_RS00285, C_RS16485, C_RS02125, C_RS12685, C_RS12300, C_RS04945, C_RS12295, C_RS21110, C_RS06420, C_RS07965, C_RS12705, C_RS12700, C_RS25825, C_RS25835, C_RS21070, C_RS13255, C_RS02745, rihC, C_RS16440, C_RS01765, C_RS00725, C_RS05385, C_RS09260, C_RS16355, C_RS16360, C_RS16365, C_RS03395, C_RS16810, C_RS15890, C_RS10210, C_RS24785, C_RS25900, C_RS13440, C_RS15725, C_RS14445, ushA, C_RS23880, C_RS25775, C_RS05280, C_RS00545, C_RS10795, C_RS00905, c1918, C_RS05395, C_RS03625, C_RS23045, C_RS25195, C_RS25190, C_RS16510, C_RS13175, C_RS13180, C_RS22185, C_RS14755, C_RS06250, C_RS15340, C_RS15345, C_RS20935, C_RS09670, C_RS04640, C_RS05405, C_RS05380, C_RS16235, C_RS22545, C_RS00955, C_RS13970, C_RS14325, C_RS05400